gallium chloride
Cricetulus griseus, Comparative Toxicogenomics Database, MeSH C034163

Interactions in context:
- gallium chloride binds to and results in decreased activity of PAM protein (PMID 16704972)
